3-hydroxyoctadecanoyl-CoA + NADP(+) = 3-oxooctadecanoyl-CoA + NADPH + H(+)
Rhea reaction RHEA:35299

Left side:
- 3-hydroxyoctadecanoyl-CoA [3-hydroxyoctadecanoyl-CoA(4−)]: CHEBI:71408; formula C39H66N7O18P3S, charge -4; SMILES CCCCCCCCCCCCCCCC(O)CC(=O)SCCNC(=O)CCNC(=O)[C@H](O)C(C)(C)COP(=O)([O-])OP(=O)([O-])OC[C@H]1O[C@@H](n2cnc3c(N)ncnc32)[C@H](O)[C@@H]1OP(=O)([O-])[O-]
- NADP(+) [NADP(3−)]: CHEBI:58349; formula C21H25N7O17P3, charge -3; SMILES NC(=O)c1ccc[n+]([C@@H]2O[C@H](COP(=O)([O-])OP(=O)([O-])OC[C@H]3O[C@@H](n4cnc5c(N)ncnc54)[C@H](OP(=O)([O-])[O-])[C@@H]3O)[C@@H](O)[C@H]2O)c1
Right side:
- 3-oxooctadecanoyl-CoA [3-oxooctadecanoyl-CoA(4−)]: CHEBI:71407; formula C39H64N7O18P3S, charge -4; SMILES CCCCCCCCCCCCCCCC(=O)CC(=O)SCCNC(=O)CCNC(=O)[C@H](O)C(C)(C)COP(=O)([O-])OP(=O)([O-])OC[C@H]1O[C@@H](n2cnc3c(N)ncnc32)[C@H](O)[C@@H]1OP(=O)([O-])[O-]
- NADPH [NADPH(4−)]: CHEBI:57783; formula C21H26N7O17P3, charge -4; SMILES NC(=O)C1=CN([C@@H]2O[C@H](COP(=O)([O-])OP(=O)([O-])OC[C@H]3O[C@@H](n4cnc5c(N)ncnc54)[C@H](OP(=O)([O-])[O-])[C@@H]3O)[C@@H](O)[C@H]2O)C=CC1
- H(+) [hydron]: CHEBI:15378; formula H, charge 1; SMILES [H+]
Reaction SMILES (left to right): CCCCCCCCCCCCCCCC(O)CC(=O)SCCNC(=O)CCNC(=O)[C@H](O)C(C)(C)COP(=O)([O-])OP(=O)([O-])OC[C@H]1O[C@@H](N2C=NC3=C2N=CN=C3N)[C@H](O)[C@@H]1OP(=O)([O-])[O-].NC(=O)C1=CC=C[N+]([C@@H]2O[C@H](COP(=O)([O-])OP(=O)([O-])OC[C@H]3O[C@@H](N4C=NC5=C4N=CN=C5N)[C@H](OP(=O)([O-])[O-])[C@@H]3O)[C@@H](O)[C@H]2O)=C1>>CCCCCCCCCCCCCCCC(=O)CC(=O)SCCNC(=O)CCNC(=O)[C@H](O)C(C)(C)COP(=O)([O-])OP(=O)([O-])OC[C@H]1O[C@@H](N2C=NC3=C2N=CN=C3N)[C@H](O)[C@@H]1OP(=O)([O-])[O-].NC(=O)C1=CN([C@@H]2O[C@H](COP(=O)([O-])OP(=O)([O-])OC[C@H]3O[C@@H](N4C=NC5=C4N=CN=C5N)[C@H](OP(=O)([O-])[O-])[C@@H]3O)[C@@H](O)[C@H]2O)C=CC1.[H+]
Status: approved, chemically balanced.
Cross-references: Reactome R-HSA-548818.4
Specific form of: a 3-oxo-fatty acyl-CoA + NADPH + H(+) = a 3-hydroxy-fatty acyl-CoA + NADP(+) (RHEA:33759)
General form of 1 reaction(s):
- 3-oxooctadecanoyl-CoA + NADPH + H(+) = (3R)-hydroxyoctadecanoyl-CoA + NADP(+) (RHEA:39151)
